Increase, Cell cycle arrest leads to Increase, Telomere attrition
Key event relationship 3809, AOP-Wiki
Upstream event: Increase, Cell cycle arrest
Downstream event: Increase, Telomere attrition

Part of:
- Binding and activation of AhR lead to cardiovascular aging (AOP 645)